MCF2L: pathway-derived functional interactions
Reactome functional interaction network. Organism: Homo sapiens.

- MCF2L acts on [activation, catalysis] CDC42, RHOA.
- MCF2L acts on [catalysis] RAC1, RHOB, RHOC.
- MCF2L is acted on by [activation] NTF3, NTRK3.